iBsu1103 (BioModels MODEL2408030002): Unassigned
Organism: an unnamed organism
24 reactions and 26 genes.

1. D-glucitol:NADP+ oxidoreductase (rxn05085), EC 1.1.1.289
   NADP+_C21H26N7O17P3 + D Sorbitol ⇌ NADPH_C21H27N7O17P3 + H+_H + L Sorbose  (cytosol)

2. L-Arabitol:NAD+ 1-oxidoreductase (rxn01290), EC 1.1.1.21
   NAD+_C21H26N7O14P2 + L Arabitol ⇌ NADH_C21H27N7O14P2 + H+_H + L Arabinose  (cytosol)

3. (3E)_2_oxohex_3_enedioate carboxy_lyase (2_oxopent_4_enoate_forming) (rxn00051), EC 4.1.1.77
   (2Z) 5 oxohex 2 enedioate + H+_H → CO2_CO2 + 2 oxopent 4 enoate  (cytosol)
   Genes: MUY_04131

4. L_2,4_diaminobutanoate:2_oxoglutarate 4_aminotransferase (rxn00039), EC 2.7.2.2
   ATP_C10H13N5O13P3 + NH3_H4N + CO2_CO2 ⇌ Carbamoyl phosphate_CH3NO5P + ADP_C10H13N5O10P2 + H+_H  (cytosol)
   Genes: MUY_04317

5. L_2,4_diaminobutanoate carboxy_lyase (propane_1,3_diamine_forming) (rxn00052), EC 4.1.1.86
   L 2,4 diaminobutanoate + H+_H → CO2_CO2 + propane_1,3_diamine_ C3H12N2  (cytosol)
   Genes: MUY_01239

6. S_(hydroxymethyl)glutathione:NAD+ oxidoreductase (rxn00007), EC 1.1.1.284
   S hydroxymethylglutathione + NAD+_C21H26N7O14P2 ⇌ S formylglutathione + NADH_C21H27N7O14P2 + H+_H  (cytosol)
   Genes: MUY_03965

7. acetyl_CoA:phosphinothricin N_acetyltransferase (rxn00023), EC 2.3.1.183
   Acetyl CoA + Phosphinothricin_C5H11NO4P ⇌ CoA_C21H33N7O16P3S + N acetylphosphinothricin + H+_H  (cytosol)
   Genes: (MUY_01949) or (MUY_04028)

8. 4-hydroxyphenylacetate,NADH:oxygen oxidoreductase (3-hydroxylating) (rxn01945), EC 1.14.13.3
   NADH_C21H27N7O14P2 + Oxygen_O2 + H+_H + 4-Hydroxyphenylacetate_C8H7O3 → H2O_H2O + NAD+_C21H26N7O14P2 + 3,4 Dihydroxyphenylacetate  (cytosol)

9. 3,4_dihydroxyphenylacetate:oxygen 2,3_oxidoreductase (decyclizing) (rxn00010), EC 1.13.11.15
   3,4 Dihydroxyphenylacetate + Oxygen_O2 → 2_hydroxy_5_carboxymethylmuconate semialdehyde_C8H6O6 + H+_H  (cytosol)
   Genes: MUY_02100

10. NADPH:protein-disulfide oxidoreductase (rxn06526), EC 1.8.1.8
   NADP+_C21H26N7O17P3 + Protein dithiol ⇌ NADPH_C21H27N7O17P3 + H+_H + Protein disulfide  (cytosol)

11. NADH:protein-disulfide oxidoreductase (rxn06525), EC 1.8.1.8
   NAD+_C21H26N7O14P2 + Protein dithiol ⇌ NADH_C21H27N7O14P2 + H+_H + Protein disulfide  (cytosol)

12. Phenethylamine:oxygen oxidoreductase (deaminating) (rxn01903), EC 1.4.3.4
   H2O_H2O + Oxygen_O2 + Phenethylamine_C8H12N → NH3_H4N + H2O2_H2O2 + Phenylacetaldehyde_C8H8O  (cytosol)

13. N_methylhydantoin amidohydrolase (ATP_hydrolysing) (rxn00046), EC 3.5.2.14
   ATP_C10H13N5O13P3 + H2O_H2O + N methylhydantoin → ADP_C10H13N5O10P2 + Orthophosphate_HO4P + N carbamoylsarcosine + H+_H  (cytosol)
   Genes: (MUY_00369) or (MUY_00370) or (MUY_02002) or (MUY_02004)

14. ATP phosphohydrolase (DNA helix unwinding) (rxn00050), EC 3.6.4.12
   ATP_C10H13N5O13P3 + H2O_H2O → ADP_C10H13N5O10P2 + Orthophosphate_HO4P + H+_H  (cytosol)
   Genes: (MUY_01341) or (MUY_01818) or (MUY_02259) or (MUY_02510) or (MUY_03038) or (MUY_03039) or (MUY_03662)

15. (R)_lactate hydro_lyase (adding N_acetyl_D_glucosamine 6_phosphate; N_acetylmuramate 6_phosphate_forming) (rxn00055), EC 4.2.1.126
   N_acetyl_beta_muramate 6_phosphate_C11H17NO11P + H2O_H2O ⇌ N_acetylmuramate 6_phosphate_C8H14NO9P + (R) Lactate  (cytosol)
   Genes: MUY_00178

16. isocitrate glyoxylate_lyase (succinate_forming) (rxn00054), EC 4.1.3.1
   Isocitrate_C6H5O7 ⇌ Succinate_C4H4O4 + Glyoxylate_C2HO3  (cytosol)
   Genes: MUY_04352

17. 7,8_dihydroneopterin 3'_triphosphate triphosphate_lyase (6_pyruvoyl_5,6,7,8_tetrahydropterin_forming) (rxn00057), EC 4.2.3.12
   7,8_dihydroneopterin triphosphate_C9H12N5O13P3 → Triphosphate_HO10P3 + 6_pyruvoyl tetrahydropterin_C9H11N5O3 + H+_H  (cytosol)
   Genes: MUY_01534

18. 7_aminomethyl_7_carbaguanine:NADP+ oxidoreductase (rxn00020), EC 1.7.1.13
   NADP+_C21H26N7O17P3 + 7 aminomethyl 7 carbaguanine → 7 cyano 7 carbaguanine + NADPH_C21H27N7O17P3 + H+_H  (cytosol)
   Genes: MUY_01536

19. L_2,4_diaminobutanoate:2_oxoglutarate 4_aminotransferase (rxn00037), EC 2.6.1.76
   L 2,4 diaminobutanoate + 2 Oxoglutarate ⇌ L Glutamate + L_Aspartate 4_semialdehyde_C4H7NO3  (cytosol)
   Genes: MUY_01238

20. thiosulfate:cyanide sulfurtransferase (rxn00040), EC 2.8.1.1
   Thiosulfate_O3S2 + Hydrogen cyanide_CHN → Sulfite_HO3S + Thiocyanate_CNS + H+_H  (cytosol)
   Genes: MUY_00316

21. 6_carboxy_5,6,7,8_tetrahydropterin ammonia_lyase (rxn00059), EC 4.3.99.3
   6 carboxy 5,6,7,8 tetrahydropterin → NH3_H4N + 7 carboxy 7 carbaguanine  (cytosol)
   Genes: MUY_01535

22. hopan_22_ol hydro_lyase (rxn00063), EC 4.2.1.129
   Hopan 22 ol → Squalene_C30H50 + H2O_H2O  (cytosol)
   Genes: MUY_02309

23. squalene mutase (cyclizing, hop_22(29)_ene_forming) (rxn00061), EC 5.4.99.17
   Squalene_C30H50 → Hop 22(29) ene  (cytosol)
   Genes: MUY_02309

24. (S)-2-methylbutanoyl-CoA:acceptor 2,3-oxidoreductase (rxn02270), EC 1.3.99.3
   FAD_C27H31N9O15P2 + 2 Methylbutanoyl CoA ⇌ FADH2_C27H33N9O15P2 + 2 Methylbut 2 enoyl CoA  (cytosol)

Genes: MUY_00369, MUY_00370, MUY_02002, MUY_02004, MUY_01341, MUY_01818, MUY_02259, MUY_02510, MUY_03038, MUY_03039, MUY_03662, MUY_04131, MUY_01239, MUY_04352, MUY_00178, MUY_01534, MUY_03965, MUY_02100, MUY_01536, MUY_01949, MUY_04028, MUY_01238, MUY_04317, MUY_00316, MUY_01535, MUY_02309